Escherichia coli K-12 MG1655: transport reactions (part 4 of 6)

Source: EcoCyc

Reactions (part 4 of 6):
- dequalinium [in] + 2 H+ [out] <=> dequalinium [out] + 2 H+ [in] (TRANS-RXN-337; location: inner membrane (sensu Gram-negative Bacteria))
   enzyme: dequalinium:H+ antiporter, encoded by mdfA (b0842); inhibited by nigericin; evidence: experimental, PMID 25105370
- L-valine [in] + H+ [out] <=> L-valine [out] + H+ [in] (TRANS-RXN-282; location: inner membrane (sensu Gram-negative Bacteria))
   enzyme: L-valine:H+ antiport, encoded by yjeH (b4141); evidence: computational, experimental, PMID 26319875
- H+ [out] + D-galactopyranose [out] <=> H+ [in] + D-galactopyranose [in] (TRANS-RXN-21; location: inner membrane (sensu Gram-negative Bacteria))
   enzyme: transport of D-galactose, encoded by galP (b2943); evidence: computational, experimental, PMID 6300086, 10830123, 9529885
- Na+ [out] + L-valine [out] <=> Na+ [in] + L-valine [in] (TRANS-RXN-126A; location: inner membrane (sensu Gram-negative Bacteria))
   enzyme: branched chain amino acid transporter BrnQ, encoded by brnQ (b0401); evidence: experimental, PMID 4590465, 361686, 4945181. Note: The reaction catalysed by BrnQ is shown as valine:Na+ symport but this has not been experimentally characterised. The LIVCS family of which BrnQ is a member catalyses the general reaction:    [L, I or V] (out) + [Na+ or H+] (out) --> [L, I or V] (in) + [Na+ or H+] (in)
- H+ [out] + inosine [out] => H+ [in] + inosine [in] (TRANS-RXN-108G; location: inner membrane (sensu Gram-negative Bacteria))
   enzyme: nucleoside:H+ symporter, encoded by nupC (b2393); evidence: experimental, PMID 14668133
   enzyme: nucleoside:H+ symporter, encoded by nupG (b2964); evidence: experimental, PMID 15513740
- Na+ [in] + H+ [out] => H+ [in] + Na+ [out] (TRANS-RXN-101; location: inner membrane (sensu Gram-negative Bacteria))
   enzyme: Na+:H+ antiporter, encoded by mdfA (b0842); evidence: experimental, PMID 15371593. Note: Km for Na+ is in the range 50-100mM [PMID 15371593]
   enzyme: Na+/K+:H+ antiporter ChaA, encoded by chaA (b1216); inhibited by Mg2+; evidence: experimental, PMID 8496184
- Na+ [out] + L-serine [out] <=> Na+ [in] + L-serine [in] (RXN0-4083; location: inner membrane (sensu Gram-negative Bacteria))
   enzyme: serine/threonine:Na+ symporter, encoded by sstT (b3089); Km L-serine 0.82 µM; evidence: experimental, PMID 12097162
- N-acetyl-β-neuraminate [out] + H+ [out] <=> N-acetyl-β-neuraminate [in] + H+ [in] (RXN-15314; location: inner membrane (sensu Gram-negative Bacteria))
   enzyme: N-acetyl-β-neuraminate:H+ symporter, encoded by nanT (b3224); evidence: experimental, PMID 7592358, 22167185
- tellurite [out] + Na+ [out] <=> tellurite [in] + Na+ [in] (TRANS-RXN0-576; location: inner membrane (sensu Gram-negative Bacteria))
   enzyme: transport of tellurite, encoded by actP (b4067); evidence: experimental, PMID 26211961
- D-tartrate [out] + succinate [in] <=> succinate [out] + D-tartrate [in] (TRANS-RXN0-499; location: inner membrane (sensu Gram-negative Bacteria))
   enzyme: D-tartrate:succinate antiporter, encoded by dcuB (b4123); evidence: experimental, PMID 17643228
- H+ [out] + Cd2+ [in] => H+ [in] + Cd2+ [out] (TRANS-RXN0-244; location: inner membrane (sensu Gram-negative Bacteria))
   enzyme: Zn2+/Fe2+/Cd2+ exporter, encoded by fieF (b3915); Km Cd2+ 266 µM; evidence: experimental, PMID 16049012
- H+ [out] + L-threonine [in] <=> H+ [in] + L-threonine [out] (TRANS-RXN0-0244; location: inner membrane (sensu Gram-negative Bacteria))
   enzyme: L-threonine:H+ antiporter, encoded by rhtA (b0813); inhibited by carbonylcyanide m-chlorophenylhydrazone; evidence: experimental, PMID 12648727. Note: The mechanism of L-threonine export (shown here as L-threonine:proton antiport) has not been experimentally characterized.
   enzyme: L-threonine:H+ antiport, encoded by rhtB (b3824); evidence: experimental, PMID 12111147, 12879215, 10386596. Note: The mechanism of L-threonine export has not been characterized. It is shown here as L-threonine:proton antiport based on energetic and bioinformatic considerations
   enzyme: L-threonine:H+ antiporter, encoded by rhtC (b3823); evidence: experimental, PMID 10386596, 12111147. Note: The mechanism of threonine export has not been characterized. It is shown here as threonine:proton antiport based on energetic and bioinformatic considerations
- H+ [out] + glycine [out] <=> H+ [in] + glycine [in] (TRANS-RXN-62B; location: inner membrane (sensu Gram-negative Bacteria))
   enzyme: glycine:proton symporter, encoded by cycA (b4208); evidence: experimental, PMID 4574696, 7894704, 4583203
- sulfadiazine [membrane] + H+ [membrane] => sulfadiazine [out] + H+ [in] (TRANS-RXN-351; location: extracellular space to cytosol)
   enzyme: sulfadiazine efflux pump, encoded by mdtN (b4082) + mdtO (b4081) + mdtP (b4080); evidence: experimental, PMID 19429622. Note: The energetics of this putative efflux pump have not been determined. By analogy with other tripartite efflux pumps, MdtNOP mediated drug efflux is predicted to be dependent on the proton motive force and export substrates from the periplasm and/or cytosol according to the following reaction: drug(periplasmic space/cytosol) + H+(periplasmic space) → drug(extracellular) + H+(cytosol)
- S-sulfo-L-cysteine [out] + H+ [out] <=> S-sulfo-L-cysteine [in] + H+ [in] (TRANS-RXN-330; location: inner membrane (sensu Gram-negative Bacteria))
   enzyme: S-sulfocysteine:H+ symporter, encoded by tcyP (b1729); evidence: experimental, PMID 27481704
- zinc hydrogenphosphate [out] + H+ [out] <=> zinc hydrogenphosphate [in] + H+ [in] (TRANS-RXN-279; location: inner membrane (sensu Gram-negative Bacteria))
   enzyme: metal phosphate:H+ symporter PitA, encoded by pitA (b3493); evidence: experimental, PMID 10713426
- K+ [out] + Na+ [out] => K+ [in] + Na+ [in] (TRANS-RXN-188; location: inner membrane (sensu Gram-negative Bacteria))
   enzyme: Na+-dependent K+ transporter TrkG, encoded by trkG (b1363); evidence: experimental, PMID 7896723, 36586436, 1987159
- 2 H+ [out] + L-aspartate [out] <=> 2 H+ [in] + L-aspartate [in] (TRANS-RXN-122A; location: inner membrane (sensu Gram-negative Bacteria))
   enzyme: transport of L-aspartate, encoded by dctA (b3528); Km L-aspartate 147.6 µM; evidence: experimental, PMID 5999
   enzyme: L-aspartate:H+ symporter, encoded by gltP (b4077); Km L-aspartate 5 µM; evidence: experimental, PMID 2576660, 1971622, 336628
   enzyme: aspartate transport, encoded by dauA (b1206); evidence: experimental, PMID 23278959
- H+ [out] + 2'-deoxycytidine [out] => H+ [in] + 2'-deoxycytidine [in] (TRANS-RXN-108D; location: inner membrane (sensu Gram-negative Bacteria))
   enzyme: nucleoside:H+ symporter, encoded by nupC (b2393); inhibited by showdomycin; evidence: experimental, PMID 374403
   enzyme: nucleoside:H+ symporter, encoded by nupG (b2964); evidence: experimental, PMID 15513740
- H+ [out] + antimonous acid [in] => H+ [in] + antimonous acid [out] (RXN3O-9786; location: inner membrane (sensu Gram-negative Bacteria))
   enzyme: antimonite:H+ antiporter, encoded by arsB (b3502); evidence: computational, experimental, PMID 14970228, 7860609
- Fe2+ [out] + H+ [out] <=> Fe2+ [in] + H+ [in] (RXN0-2421; location: inner membrane (sensu Gram-negative Bacteria))
   enzyme: Fe2+:H+ symporter, encoded by mntH (b2392); evidence: experimental, PMID 11466284
- L-alanine [in] + H+ [out] <=> L-alanine [out] + H+ [in] (TRANS-RXN0-469; location: inner membrane (sensu Gram-negative Bacteria))
   enzyme: L-alanine exporter, encoded by alaE (b2670); inhibited by D-alanine, L-serine, D-serine; evidence: experimental, PMID 21531828, 26073055
- Na+ [out] + 2,3-dioxo-L-gulonate [out] => Na+ [in] + 2,3-dioxo-L-gulonate [in] (TRANS-RXN0-235; location: inner membrane (sensu Gram-negative Bacteria))
   enzyme: 2,3-diketo-L-gulonate:Na+ symporter, encoded by yiaM (b3577) + yiaN (b3578) + yiaO (b3579); evidence: experimental, PMID 16385129
- Li+ [out] + melibiose [out] <=> Li+ [in] + melibiose [in] (TRANS-RXN-94B; location: inner membrane (sensu Gram-negative Bacteria))
   enzyme: melibiose:H+/Na+/Li+ symporter, encoded by melB (b4120); evidence: experimental, PMID 7703254
- H+ [out] + L-lysine [out] <=> H+ [in] + L-lysine [in] (TRANS-RXN-58; location: inner membrane (sensu Gram-negative Bacteria))
   enzyme: lysine:H+ symporter, encoded by lysP (b2156); Km L-lysine 2.5 µM; evidence: computational, experimental, PMID 1315732
- an erythromycin [membrane] + H+ [membrane] => an erythromycin [out] + H+ [in] (TRANS-RXN-367; location: extracellular space to cytosol)
   enzyme: multidrug efflux pump AcrEF-TolC, encoded by acrF (b3266) + acrE (b3265) + tolC (b3035); evidence: experimental, PMID 10518736. Note: AcrEF-TolC is predicted to export its substrates from the periplasm and/or the periplasm/inner membrane interface according to the following reaction:  substrate + H+(periplasmic space) → substrate(extracellular) + H+(cytoplasm)
   enzyme: erthromycin efflux pump, encoded by mdtF (b3514) + mdtE (b3513) + tolC (b3035); evidence: experimental, PMID 11566977, 11914367. Note: By analogy with the tripartite AcrAB-TolC multidrug efflux pump, MdtEF-TolC mediated efflux is predicted to be dependent on the proton motive force and export substrates from the periplasm and/or the periplasm/inner membrane interface according to the following reaction: substrate + H+(periplasmic space) → substrate(extracellular) + H+(cytoplasm)
- deoxycholate [in] + Na+ [out] <=> deoxycholate [out] + Na+ [in] (TRANS-RXN-349; location: inner membrane (sensu Gram-negative Bacteria))
   enzyme: deoxycholate:Na+ antiport, encoded by mdtK (b1663); evidence: experimental, PMID 11566977
- H+ [out] + xanthosine [out] => H+ [in] + xanthosine [in] (TRANS-RXN-31; location: inner membrane (sensu Gram-negative Bacteria))
   enzyme: xanthosine:H+ symporter XapB, encoded by xapB (b2406); evidence: computational, experimental, PMID 7559336, 9529885
- H+ [out] + shikimate [out] <=> H+ [in] + shikimate [in] (TRANS-RXN-27; location: inner membrane (sensu Gram-negative Bacteria))
   enzyme: shikimate:H+ symporter, encoded by shiA (b1981); evidence: computational, experimental, PMID 9529885, 9524262
- 2 H+ [out] + D-galactonate [out] <=> 2 H+ [in] + D-galactonate [in] (TRANS-RXN-16; location: inner membrane (sensu Gram-negative Bacteria))
   enzyme: D-galactonate:H+ symporter, encoded by dgoT (b3691); inhibited by valinomycin, nigericin; Km D-galactonate 18 µM; evidence: computational, experimental, PMID 9529885, 31083648. Note: DgoT mediates electrogenic proton symport; the exact stoichiometry of cotransport (shown here as 2) is not known.
- 2 H+ [out] + (S)-malate [out] <=> 2 H+ [in] + (S)-malate [in] (TRANS-RXN-121A; location: inner membrane (sensu Gram-negative Bacteria))
   enzyme: transport of malate, encoded by dctA (b3528); evidence: experimental, PMID 359555
- H+ [out] + adenosine [out] => H+ [in] + adenosine [in] (TRANS-RXN-108A; location: inner membrane (sensu Gram-negative Bacteria))
   enzyme: nucleoside:H+ symporter, encoded by nupC (b2393); evidence: experimental, PMID 374403, 14668133
   enzyme: nucleoside:H+ symporter, encoded by nupG (b2964); evidence: experimental, PMID 374403, 15513740
- H+ [out] + 3-O-β-D-galactopyranosyl-D-arabinose [out] <=> H+ [in] + 3-O-β-D-galactopyranosyl-D-arabinose [in] (RXN0-7217; location: inner membrane (sensu Gram-negative Bacteria))
   enzyme: galactose-arabinoside:H+ symporter, encoded by lacY (b0343); evidence: experimental, PMID 22106930, 97169, 336372
- acetate [out] + Na+ [out] <=> acetate [in] + Na+ [in] (RXN0-1981; location: inner membrane (sensu Gram-negative Bacteria))
   enzyme: acetate:cation symporter, encoded by actP (b4067); Km acetate 5.4 µM; evidence: experimental, PMID 14563880. Note: The energetics of acetate transport by ActP have been investigated; transport is driven by transmembrane electrochemical potential but the dependence on sodium could not be confirmed [PMID 14563880]
- choline [in] + H+ [out] <=> choline [out] + H+ [in] (TRANS-RXN0-533; location: inner membrane (sensu Gram-negative Bacteria))
   enzyme: choline:H+ antiporter, encoded by emrE (b0543); evidence: experimental, PMID 22942246. Note: The stoichiometry of transport (shown here as 1:1 choline:H+ antiport) is not known
- (R)-malate [out] + 2 H+ [out] <=> (R)-malate [in] + 2 H+ [in] (TRANS-RXN0-451; location: inner membrane (sensu Gram-negative Bacteria))
   enzyme: transport of malate, encoded by dctA (b3528); evidence: experimental, PMID 17088549
- H+ [out] + aldehydo-L-galactonate [out] <=> aldehydo-L-galactonate [in] + H+ [in] (TRANS-RXN0-227; location: inner membrane (sensu Gram-negative Bacteria))
   enzyme: galactonate:H+ symporter, encoded by lgoT (b4356); evidence: computational, experimental, PMID 17088549, 9529885
- dodecyl sulfate [membrane] + H+ [membrane] => dodecyl sulfate [out] + H+ [in] (TRANS-RXN-92; location: extracellular space to cytosol)
   enzyme: SDS efflux pump, encoded by mdtA (b2074) + mdtB (b2075) + mdtC (b2076) + tolC (b3035); evidence: experimental, PMID 11566977. Note: By analogy with the tripartite AcrAB-TolC multidrug efflux pump, MdtABC-TolC mediated efflux is predicted to be dependent on the proton motive force and export its substrates from the periplasm and/or the periplasmic inner membrane surface according to the following reaction: substrate + H+(periplasmic space) → substrate(extracellular) + H+(cytoplasm)
- Zn2+ [out] + Fe2+ [out] => Zn2+ [in] + Fe2+ [in] (TRANS-RXN-499; location: inner membrane (sensu Gram-negative Bacteria))
   enzyme: divalent metal transporter, encoded by zupT (b3040); evidence: author statement, PMID 34793140
- nalidixic acid [in] + H+ [membrane] => nalidixic acid [out] + H+ [in] (TRANS-RXN-363; location: extracellular space to cytosol)
   enzyme: nalidixate efflux pump, encoded by emrB (b2686) + emrA (b2685) + tolC (b3035); evidence: experimental, PMID 1409590, 7730261. Note: EmrAB-TolC mediated efflux is predicted to be dependent on the proton motive force; substrates are exported according to the following reaction: substrate(cytosol) + H+(periplasm) → substrate (extracellular) + H+(cytosol)
- Zn2+ [out] + H+ [out] => Zn2+ [in] + H+ [in] (TRANS-RXN-346; location: inner membrane (sensu Gram-negative Bacteria))
   enzyme: Zn2+:H+ symport, encoded by zntB (b1342); Km Zn2+ 7.5 µM; evidence: experimental, PMID 29101379
- H+ [out] + K+ [out] => H+ [in] + K+ [in] (TRANS-RXN-3; location: inner membrane (sensu Gram-negative Bacteria))
   enzyme: K+ transporter TrkH, encoded by trkH (b3849); evidence: experimental, PMID 7896723, 1987159. Note: The mechanism of TrkH mediated K+ uptake (shown here as H+ symport) has not been definitively characterized
   enzyme: K+:H+ symporter Kup, encoded by kup (b3747); Km K+ 460 µM, Rb+ 380 µM, Cs+ 5000 µM, K+ 370 µM; evidence: experimental, PMID 8226635, 2649491
- L-glutamine [out] + 4-aminobutanoate [in] => L-glutamine [in] + 4-aminobutanoate [out] (TRANS-RXN-1549; location: inner membrane (sensu Gram-negative Bacteria))
   enzyme: L-glutamate:4-aminobutyrate antiporter, encoded by gadC (b1492); evidence: computational, experimental, PMID 22407317, 23337585
- Na+ [out] + (R)-pantothenate [out] <=> Na+ [in] + (R)-pantothenate [in] (TRANS-RXN-117; location: inner membrane (sensu Gram-negative Bacteria))
   enzyme: pantothenate:Na+ symporter, encoded by panF (b3258); evidence: computational, experimental, PMID 2193919, 3888959, 8031825
- H+ [out] + L-methionine [in] <=> H+ [in] + L-methionine [out] (RXN0-7050; location: inner membrane (sensu Gram-negative Bacteria))
   enzyme: methionine exporter, encoded by leuE (b1798); evidence: experimental, PMID 16098526
   enzyme: L-methionine:H+ antiport, encoded by yjeH (b4141); evidence: computational, experimental, PMID 26319875
- inosine [in] + H+ [out] <=> inosine [out] + H+ [in] (RXN0-18; location: inner membrane (sensu Gram-negative Bacteria))
   enzyme: inosine:H+ antiporter, encoded by nepI (b3662); evidence: experimental, PMID 16040204
- a drug [in] + 2 H+ [in] <=> a drug [out] + 2 H+ [out] (TRANS-RXN0-628; location: inner membrane (sensu Gram-negative Bacteria))
   enzyme: multidrug efflux pump, encoded by emrE (b0543); evidence: computational, experimental, PMID 8730859, 15371426. Note: EmrE may also mediate efflux with a 1:1 substrate:proton stoichiometry [PMID 29114048].
- D-glycerate [out] + H+ [out] <=> D-glycerate [in] + H+ [in] (TRANS-RXN0-523; location: inner membrane (sensu Gram-negative Bacteria))
   enzyme: D-glycerate:proton symporter, encoded by gudP (b2789); evidence: experimental, PMID 10762278. Note: Dependence on PMF has not been experimentally shown and the stoichiometry of cotransport is not known.
   enzyme: D-glycerate transporter, encoded by garP (b3127); evidence: experimental, PMID 10762278. Note: Dependence on PMF has not been experimentally shown and the stoichiometry of cotransport is not known.
- H+ [membrane] + Cu+ [in] => H+ [in] + Cu+ [out] (TRANS-RXN0-280; location: extracellular space to cytosol)
   enzyme: export of Cu+, encoded by cusA (b0575) + cusF (b0573) + cusB (b0574) + cusC (b0572); evidence: experimental, PMID 12813074
- putrescine [out] + L-ornithine [in] <=> putrescine [in] + L-ornithine [out] (TRANS-RXN0-211; location: inner membrane (sensu Gram-negative Bacteria))
   enzyme: putrescine:L-ornithine antiporter, encoded by potE (b0692); Km L-ornithine 108 µM, putrescine 73 µM; evidence: experimental, PMID 1584788
- D-fructuronate [out] + H+ [out] <=> D-fructuronate [in] + H+ [in] (TRANS-RXN-81; location: inner membrane (sensu Gram-negative Bacteria))
   enzyme: D-fructuronate transporter, encoded by gntP (b4321); evidence: experimental, PMID 15516583
- guanosine [out] + H+ [out] => guanosine [in] + H+ [in] (TRANS-RXN-474; location: inner membrane (sensu Gram-negative Bacteria))
   enzyme: nucleoside:H+ symporter, encoded by nupG (b2964); evidence: experimental, PMID 827549, 15513740
- ethidium [membrane] + H+ [membrane] => ethidium [out] + H+ [in] (TRANS-RXN-359; location: extracellular space to cytosol)
   enzyme: ethidium efflux pump, encoded by acrB (b0462) + acrA (b0463) + tolC (b3035); evidence: experimental, PMID 8407802, 11257026. Note: AcrAB-TolC exports its substrates from the periplasm and/or the periplasm/inner membrane interface according to the following reaction:  substrate + H+(periplasmic space) → substrate(extracellular) + H+(cytoplasm)
   enzyme: ethidium efflux pump, encoded by mdtF (b3514) + mdtE (b3513) + tolC (b3035); evidence: experimental, PMID 11566977. Note: By analogy with the tripartite AcrAB-TolC multidrug efflux pump, MdtEF-TolC mediated efflux is predicted to be dependent on the proton motive force and export substrates from the periplasm and/or the periplasm/inner membrane interface according to the following reaction: substrate + H+(periplasmic space) → substrate(extracellular) + H+(cytoplasm)
- chloramphenicol [in] + H+ [out] <=> chloramphenicol [out] + H+ [in] (TRANS-RXN-341; location: inner membrane (sensu Gram-negative Bacteria))
   enzyme: chloramphenicol:H+ antiporter, encoded by mdtL (b3710); evidence: experimental, PMID 11566977
- Li+ [in] + 2 H+ [out] <=> Li+ [out] + 2 H+ [in] (TRANS-RXN-292; location: inner membrane (sensu Gram-negative Bacteria))
   enzyme: Li+:H+ antiporter, encoded by nhaA (b0019); evidence: experimental, PMID 8019504, 27021484
- Mn2+ [out] + H+ [out] <=> Mn2+ [in] + H+ [in] (TRANS-RXN-241; location: inner membrane (sensu Gram-negative Bacteria))
   enzyme: Mn2+:H+ symporter, encoded by mntH (b2392); evidence: experimental, PMID 11466284
- 3 H+ [out] + 2 Na+ [in] <=> 2 Na+ [out] + 3 H+ [in] (TRANS-RXN-130; location: inner membrane (sensu Gram-negative Bacteria))
   enzyme: Na+:H+ antiporter, encoded by nhaB (b1186); inhibited by amiloride (competitive), harmaline (competitive); Km Na+ 16500 µM; evidence: experimental, PMID 8093613
- H+ [out] + 2-dehydro-3-deoxy-D-gluconate [out] <=> H+ [in] + 2-dehydro-3-deoxy-D-gluconate [in] (TRANS-RXN-113; location: inner membrane (sensu Gram-negative Bacteria))
   enzyme: transport of 2-dehydro-3-deoxy-D-gluconate, encoded by kdgT (b3909); evidence: experimental, PMID 6094479, 15555
- H+ [out] + L-alanine [out] <=> H+ [in] + L-alanine [in] (RXN0-5202; location: inner membrane (sensu Gram-negative Bacteria))
   enzyme: L-alanine:proton symporter, encoded by cycA (b4208); evidence: experimental, PMID 4583203, 4574696
- L-cysteine [out] => L-cysteine [in] (RXN-23966; location: inner membrane (sensu Gram-negative Bacteria))
   enzyme: L-cysteine importer, encoded by cyuP (b3110); Km L-cysteine 20 µM; evidence: experimental, PMID 35377168
- chenodeoxycholate [membrane] + H+ [membrane] => chenodeoxycholate [out] + H+ [in] (TRANS-RXN0-592; location: extracellular space to cytosol)
   enzyme: chenodeoxycholate efflux pump, encoded by acrB (b0462) + acrA (b0463) + tolC (b3035); evidence: experimental, PMID 9098046. Note: AcrAB-TolC exports its substrates from the periplasm and/or the periplasm/inner membrane interface according to the following reaction:  substrate + H+(periplasmic space) → substrate(extracellular) + H+(cytoplasm)
- a C4-dicarboxylate [out] + 2 H+ [out] <=> 2 H+ [in] + a C4-dicarboxylate [in] (TRANS-RXN0-517; location: inner membrane (sensu Gram-negative Bacteria))
   enzyme: transport of a C4-dicarboxylate, encoded by dctA (b3528); evidence: experimental, PMID 5999
- H+ [out] + spermidine [in] <=> H+ [in] + spermidine [out] (TRANS-RXN0-266; location: inner membrane (sensu Gram-negative Bacteria))
   enzyme: spermidine:H+ antiport, encoded by mdtI (b1599) + mdtJ (b1600); evidence: experimental, PMID 18039771. Note: Bacterial SMR proteins are classified as proton-dependent efflux systems; the energetics of MdtJI mediated spermidine efflux have not been investigated
- galactarate [out] + H+ [out] <=> galactarate [in] + H+ [in] (TRANS-RXN0-203; location: inner membrane (sensu Gram-negative Bacteria))
   enzyme: galactarate:proton symporter, encoded by gudP (b2789); evidence: computational, experimental, PMID 9772162, 10762278, 9529885. Note: Dependence on PMF has not been experimentally shown and the stoichiometry of cotransport is not known.
   enzyme: D-galactarate transporter, encoded by garP (b3127); evidence: computational, experimental, PMID 9772162, 10762278, 9529885. Note: Dependence on PMF has not been experimentally shown and the stoichiometry of cotransport is not known.
- H+ [out] + L-threonine [out] <=> H+ [in] + L-threonine [in] (TRANS-RXN-72; location: inner membrane (sensu Gram-negative Bacteria))
   enzyme: L-threonine:H+ symporter, encoded by tdcC (b3116); Km L-threonine 6 µM; evidence: experimental, PMID 2115866, 9498571
   enzyme: threonine/serine:H+ symporter ThrP, encoded by thrP (b3795); inhibited by carbonylcyanide m-chlorophenylhydrazone; Km L-threonine 11.7 µM; evidence: experimental, PMID 37025642
- 2,7-anhydro-α-N-acetylneuraminate [out] + H+ [out] <=> 2,7-anhydro-α-N-acetylneuraminate [in] + H+ [in] (TRANS-RXN-415; location: inner membrane (sensu Gram-negative Bacteria))
   enzyme: 2,7-anhydro-N-acetylneuraminate:H+ symport, encoded by nanX (b4279); evidence: experimental, PMID 32669363. Note: The mechanism of transport, shown here as H+ symport, has not been determined.
- hexane [membrane] + H+ [membrane] => hexane [out] + H+ [in] (TRANS-RXN-355; location: extracellular space to cytosol)
   enzyme: multidrug efflux pump AcrEF-TolC, encoded by acrF (b3266) + acrE (b3265) + tolC (b3035); evidence: experimental, PMID 11274125. Note: AcrEF-TolC is predicted to export its substrates from the periplasm and/or the periplasm/inner membrane interface according to the following reaction:  substrate + H+(periplasmic space) → substrate(extracellular) + H+(cytoplasm)
   enzyme: n-hexane efflux pump, encoded by acrB (b0462) + acrA (b0463) + tolC (b3035); evidence: experimental, PMID 9324261. Note: AcrAB-TolC exports its substrates from the periplasm and/or the periplasm/inner membrane interface according to the following reaction:  substrate + H+(periplasmic space) → substrate(extracellular) + H+(cytoplasm)
- ethidium [in] + H+ [out] <=> ethidium [out] + H+ [in] (TRANS-RXN-338; location: inner membrane (sensu Gram-negative Bacteria))
   enzyme: ethidium:H+ antiporter, encoded by mdfA (b0842); inhibited by nigericin; evidence: experimental, PMID 9079913, 12578981
- L-cystine [out] + H+ [out] <=> L-cystine [out] + H+ [in] (TRANS-RXN-285; location: inner membrane (sensu Gram-negative Bacteria))
   enzyme: L-cystine:H+ symporter, encoded by tcyP (b1729); inhibited by DL-selenocystine, L-cysteine, D-cystine; Km L-cystine 5 µM, L-cystine 2 µM; evidence: computational, experimental, PMID 26350134, 25139244. Note: Proton symport has not been experimentally demonstrated
- phosphate [in] + sn-glycerol 3-phosphate [out] <=> phosphate [out] + sn-glycerol 3-phosphate [in] (TRANS-RXN-22; location: inner membrane (sensu Gram-negative Bacteria))
   enzyme: sn-glycerol 3-phosphate:phosphate antiporter, encoded by glpT (b2240); inhibited by p-chloromercuriphenylsulfonate; evidence: computational, experimental, PMID 8438231, 3522583, 3882662
- Na+ [out] + L-leucine [out] <=> Na+ [in] + L-leucine [in] (TRANS-RXN-126B; location: inner membrane (sensu Gram-negative Bacteria))
   enzyme: branched chain amino acid transporter BrnQ, encoded by brnQ (b0401); evidence: experimental, PMID 4945181, 4590465, 361686. Note: The reaction catalysed by BrnQ is shown as leucine:Na+ symport but this has not been experimentally characterised. The LIVCS family of which BrnQ is a member catalyses the general reaction: [L, I or V] (out) + [Na+ or H+] (out) --> [L, I or V] (in) + [Na+ or H+] (in)
